Phenotype switching in melanoma
Exploring the Complex and Multifaceted Interplay between Melanoma Cells and the Tumor Microenvironment. Magdalena Kuras, et al. Int J Mol Sci. 2023 Sep;24(18):14403. PMC10531837, F4

Phenotype switching in melanoma. Upon activation of the signaling pathways MAPK, PI3K, WNT, and TGFβ, a changed expression of specific markers leads to ECM degradation and reorganization of the cytoskeleton, which facilitates invasion and metastasis. Using single-cell approaches, it has become evident that phenotype switching is not binary but rather a multistep process in which cells transit through a series of intermediate cell states expressing combinations of epithelial and mesenchymal phenotypes. These intermediate states can simultaneously display proliferation, invasion, and stemness features. Transcriptional regulators are highlighted in italics. The red indicates the switch between E- and N-cadherin and the responsible genes CDH1 and CDH2. Melanocytic markers are highlighted in orange, and other markers are in blue. Created with BioRender.com (accessed on 19 September 2023).

Possible Homo sapiens genes, matched automatically to the figure's text: MITF, IRF4, DCT, PAX3, SOX10, SNAI2, ZEB2, MCAM, SOX6, SOX9, AQP1, TFAP2B, NGFR, SOX5, SOX2, FOXD3, ZEB1, SERPINE1, SNAI1, AXL, FN1, TCF4, TWIST1, FAP, JUN, EGFR
